EC 1.3.1.121: 4-amino-4-deoxyprephenate dehydrogenase

Class: Oxidoreductases (EC 1.-.-.-) > Acting on the CH-CH group of donors (EC 1.3.-.-) > With NAD(+) or NADP(+) as acceptor (EC 1.3.1.-)
Reaction catalysed:
- 4-amino-4-deoxyprephenate + NAD(+) = 3-(4-aminophenyl)pyruvate + CO2 + NADH + H(+)
Rhea reactions: 4-amino-4-deoxyprephenate + NAD(+) = 3-(4-aminophenyl)pyruvate + CO2 + NADH + H(+) (RHEA:59380)
Comments:
- The enzyme, characterized from the bacteria Streptomyces venezuelae and Streptomyces pristinaespiralis, participates in the biosynthesis of the antibiotics chloramphenicol and pristinamycin IA, respectively. cf. EC 1.3.1.12.
Pathways recorded on its proteins:
- Antibiotic biosynthesis (2)

Swiss-Prot proteins (2 in 2 organisms):
- Streptomyces pristinaespiralis: papC (P72540)
- Streptomyces venezuelae (strain ATCC 10712 / CBS 650.69 / DSM 40230 / JCM 4526 / NBRC 13096 / PD 04745): cmlC (F2RB78)
